Text mining of the figure suggests these Homo sapiens genes: HMGB1, STAT3, GFAP

Caption: The primary mechanism of PRP improves chronic inflammatory pain. Astrocyte activation after CFA or LPS stimulation. The uptake of more glucose by activated astrocytes increases aerobic glycolysis and promotes sustained activation of living astrocytes and secretion of HMGB1 through the STAT3 signaling pathway. PRP ameliorates inflammatory pain by inhibiting PKM2-mediated aerobic glycolysis and the STAT3 signaling pathway to reduce activation of astrocytes and HMGB1 secretion. PRP, platelet-rich plasma; CFA, complete Freund’s adjuvant. LPS, lipopolysaccharide.
Paper: Platelet-rich plasma improves chronic inflammatory pain by inhibiting PKM2-mediated aerobic glycolysis in astrocytes. Xiang Wei, et al. Ann Transl Med. 2020 Nov;8(21):1456. PMC7723564, F7
Pathway figure: Primary mechanism of PRP improves chronic inflammatory pain
